TEX15
Organism: Homo sapiens
Identifier: Q9BXT5
Protein name: Testis-expressed protein 15

Regulation collected from pathway and interaction resources:
1. E2F4 (Transcription factor E2F4) regulates transcription of TEX15 [HTRIdb; PMID 17531812]

Intercellular roles and location: intracellular